Mechanistic pathways of extrinsic and intrinsic apoptotic processes and the executioner role of caspase-3 in apoptosis
The paradigm-shifting roles of caspase-3 in cancer: from death towards resuscitation. Xiao Feng, et al. Cancer Cell Int. 2026;26(NA). PMC12910979, F1

The mechanistic pathways of extrinsic and intrinsic apoptotic processes and the executioner role of caspase-3 in apoptosis. The extrinsic apoptotic pathway starts when external ligands bind to death receptors on cell surface, such as Fas or TNF receptors. This binding leads to the formation of DISC that activates caspase-8. Activated caspase-8 then activates caspase-3. The intrinsic apoptotic pathway is triggered by internal stresses, which activates BAX and BAK. BAX and BAK then results in MOMP and cytochrome c release. Cytochrome c and Apaf-1form apoptosome, which in turn cleaves caspase-9. Caspase-9 then proteolytically activates caspase-3. Initiator caspase-8 bridges the extrinsic and intrinsic pathways by proteolytically cleaving Bid into tBid, which then translocates to mitochondria and interacts with Bax and Bak to evoke MOMP and cytochrome c release. Executioner caspase-3 results in DNA fragmentation by cleaving substrates like DFF45, ICAD, PARP, and EndoG, et al., and membrane blebbing by cleaving substrates like ROCK1. TNF: tumor necrosis factor; DISC: death-inducing signaling complex; MOMP: mitochondrial outer membrane permeabilization; DFF45: DNA fragmentation factor (DFF)45; ICAD: inhibitor of caspase-activated DNase; PARP: Poly (ADP-ribose) polymerase; EndoG: endonuclease G

Text mining of the figure suggests these Homo sapiens genes: TRADD, FADD, ENDOG, BAX, BID, CAD
